mTORC1 beyond anabolic metabolism: Regulation of cell death
mTORC1 beyond anabolic metabolism: Regulation of cell death. Jiajun Zhu, et al. J Cell Biol. 2022 Dec 5;221(12):e202208103. PMC9606688, F2

Signaling pathways that connect mTORC1 activity with ferroptosis regulation. mTORC1 is activated by growth factor signaling through the RTK-PI3K-Akt axis, of which one downstream outcome is the elevated MUFA production mediated by SREBP1 and SCD1. Growth factor signaling also promotes glucose uptake, which antagonizes AMPK activity. AMPK increases, while mTORC1 decreases, ULK1 activity that is required for autophagy initiation. Autophagic degradation of ferritin, a process termed ferrotinophagy, promotes ferroptosis by releasing iron from the intracellular iron store. The p53 tumor suppressor promotes expression of Sestrin2 that inhibits mTORC1 activity. On the other hand, p53 represses the expression of SLC7A11 required by the system xc− plasma membrane antiporter, thereby promoting ferroptosis. Both these anti-mTORC1 and pro-ferroptosis roles are key components of the p53-mediated tumor suppressive function. mTORC1 promotes NRF2 activation by increasing KEAP1 degradation. NRF2 acts as a transcription factor that promotes the expression of enzymes involved in glutathione biosynthesis for ferroptosis suppression. Besides mTORC1, the Hippo pathway is another mechanism of cell size and growth regulation. The Hippo pathway effector proteins YAP and TAZ promote ferroptosis partly by increasing the expression of transferrin receptor and the acyl-CoA synthetase long chain family member 4 (ACSL4). Intercellular contact mediated by cadherin proteins led to NF2 activation and subsequently nuclear exclusion of YAP, thereby inhibiting ferroptosis. RTK, receptor tyrosine kinase. PI3K, phosphoinositide 3-kinase. PTEN, phosphatase and tensin homolog. GLUT1, glucose transporter 1 (encoded by SLC2A1). AMPK, AMP-activated protein kinase. ULK1, unc-51 like autophagy activating kinase 1. KEAP1, kelch-like ECH-associated protein 1. NRF2, nuclear factor E2-related factor 2. SREBP1, sterol regulatory element binding protein 1. SCD1, stearoyl-CoA desaturase 1. MUFA, monounsaturated fatty acid. NF2, also known as MERLIN. LATS1/2, large tumor suppressor kinase 1/2. YAP, Yes1 associated transcriptional regulator. TAZ, also known as WWTR1, WW domain containing transcription regulator 1.

Candidate Homo sapiens genes, from OCR of the figure and alias matching: PTEN, SESN2, SLC7A11, ULK1, KEAP1, GCLC, GCLM, GSS, LATS2, LATS1, NF2, CDH1
